Organism: Mus musculus
Source: miRTarBase
Content: experimentally tested microRNA to target interactions; genes are those of the organism named

Weak evidence from HITS-CLIP聽, PMID 24038734 (1):
- Cd59a (CD59a antigen)

microRNA: hsa-miR-4646-3p
